xyloglucan biosynthesis

Source: MetaCyc pathway diagram

Identifier: PWY-5936

Processes:
1. UDP-α-D-glucose + a 1,4-β-D-glucan => a 1,4-β-D-glucan + UDP
   catalysed by: At3g28180 [Golgi apparatus]
2. a 1,4-β-D-glucan + UDP-α-D-xylose => a GXGG xylogulcan + UDP
   catalysed by: At4g02500; At3g62720 [Golgi apparatus]
3. 2 UDP-α-D-xylose + a GXGG xylogulcan => an XXXG xylogulcan + 2 UDP + 2 H+
   catalysed by: At1g74380
4. an XXXG xylogulcan + UDP-α-D-galactose => UDP + an XXLG xylogulcan
   catalysed by: At2g20370 [Golgi apparatus]
5. an XXLG xylogulcan + UDP-α-D-galactose => an XLLG xylogulcan + UDP
6. GDP-β-L-fucose + an XLLG xylogulcan => GDP + an XLFG xylogulcan + H+
   catalysed by: α-1,2-fucosyltransferase; At2g03220 [Golgi apparatus]
